Organisms with evidence: Arabidopsis thaliana
Source: MetaCyc

Reaction steps:
1. 4-coumaraldehyde + a reduced [NADPH-hemoprotein reductase] + oxygen => caffealdehyde + an oxidized [NADPH-hemoprotein reductase] + H2O (EC 1.14.14.-)
   enzyme: p-coumaraldehyde 3-hydroxylase [Arabidopsis thaliana], encoded by CYP84A4 (At5g04330)
2. caffealdehyde + oxygen => (2E,4Z,5E)-2-hydroxy-7-oxo-(2-oxoethylidene)hepta-2,5-dienoate + H+ (EC 1.13.11.-)
   enzyme: caffealdehyde 4,5-ring cleavage dioxygenase [Arabidopsis thaliana], encoded by LigB (At4g15093)
3. (2E,4Z,5E)-2-hydroxy-7-oxo-(2-oxoethylidene)hepta-2,5-dienoate => 2-hydroxy-4-[(1E)-3-oxoprop-1-en-1-yl]-2H-pyran-6-carboxylate (spontaneous)
4. 2-hydroxy-4-[(1E)-3-oxoprop-1-en-1-yl]-2H-pyran-6-carboxylate + oxygen => arabidopaldehyde + hydrogen peroxide (EC 1.1.3.-)
   no enzyme is linked to this step in the database
5. arabidopaldehyde + NAD(P)H + H+ => arabidopyl alcohol + NAD(P)+ (EC 1.1.1.-)
   no enzyme is linked to this step in the database
6. arabidopaldehyde + NAD(P)+ + H2O => arabidopate + NAD(P)H + 2 H+ (EC 1.2.1.-)
   no enzyme is linked to this step in the database
   follows step 4
7. caffealdehyde + oxygen => (2E,4Z,6E)-5-formyl-2-hydroxy-8-oxoocta-2,4,6-trienoate + H+ (EC 1.13.11.-)
   enzyme: caffealdehyde 2,3-ring cleavage dioxygenase [Arabidopsis thaliana], encoded by LigB (At4g15093)
   follows step 1
8. (2E,4Z,6E)-5-formyl-2-hydroxy-8-oxoocta-2,4,6-trienoate => 2-hydroxy-3-[(1E)-3-oxoprop-1-en-1-yl]-2H-pyran-6-carboxylate (spontaneous)
9. 2-hydroxy-3-[(1E)-3-oxoprop-1-en-1-yl]-2H-pyran-6-carboxylate + oxygen => iso-arabidopaldehyde + hydrogen peroxide (EC 1.1.3.-)
   no enzyme is linked to this step in the database
10. iso-arabidopaldehyde + NAD(P)H + H+ => iso-arabidopyl alcohol + NAD(P)+ (EC 1.1.1.-)
   no enzyme is linked to this step in the database
11. iso-arabidopaldehyde + NAD(P)+ + H2O => iso-arabidopate + NAD(P)H + 2 H+ (EC 1.2.1.-)
   no enzyme is linked to this step in the database
   follows step 9

Genes (2): CYP84A4, LigB

Pathway name: arabidopyrone biosynthesis

Identifier: PWY-7682
Pathway class: Phenylpropanoid Derivative Biosynthesis
Linked pathways: 4-coumaraldehyde -> phenylpropanoid biosynthesis
Expected taxonomic range: Brassicaceae
Expected taxonomic range: Brassicaceae
